A biosynthetic gene cluster
Organism: Streptomyces argenteolus (NCBI taxon 67274)
Biosynthetic class: terpene
Locus: AB307968.1
Annotation: completeness unknown, quality questionable.

Genes, in cluster order
BAF98617.1 (1064 aa, + strand): putative DNA helicase
BAF98618.1 (336 aa, + strand): hypothetical protein
BAF98619.1 (133 aa, + strand): hypothetical protein
BAF98620.1 (308 aa, - strand): putative o-succinylbenzoate synthase. predicted role: biosynthetic, additional
BAF98621.1 (599 aa, - strand): putative 1-deoxy-D-xylulose-5-phosphate synthase. predicted role: biosynthetic, additional; domains DXP_synthase_N
BAF98622.1 (376 aa, - strand): putative 4-hydroxy-3-methylbut-2-en-1-yl diphosphate synthase 1
BAF98623.1 (502 aa, - strand): hypothetical protein
BAF98624.1 (416 aa, - strand): putative glycosyl transferase. predicted role: biosynthetic, additional; domains MGT
BAF98625.1 (258 aa, + strand): putative 2,3-dihydro-2,3-dihydroxy benzoate dehydrogenase. predicted role: biosynthetic, additional; domain order PKS_KR
BAF98626.1 (431 aa, - strand): putative isochorismate synthase. predicted role: biosynthetic, additional
BAF98627.1 (279 aa, + strand): putative methyl transferase
BAF98628.1 (418 aa, + strand): putative P450. predicted role: biosynthetic, additional; domains p450
BAF98629.1 (357 aa, + strand): octaprenyl diphosphate synthase. predicted role: biosynthetic, additional
BAF98630.1 (326 aa, + strand): putative 4-hydroxybenzoate octaprenyltransferase
BAF98631.1 (411 aa, + strand): putative FAD-dependent monooxygenase. predicted role: biosynthetic, additional
BAF98632.1 (545 aa, + strand): putative tetraterpene cyclase. predicted role: biosynthetic; domains terpene_cyclase
BAF98633.1 (403 aa, - strand): putative P450. predicted role: biosynthetic, additional; domains p450
BAF98634.1 (258 aa, - strand): hypothetical protein
BAF98635.1 (271 aa, - strand): putative ABC transporter
BAF98636.1 (344 aa, - strand): putative ABC transporter. predicted role: transport
BAF98637.1 (318 aa, + strand): putative methyl transferase
BAF98638.1 (206 aa, + strand): lmbU and cloE-like protein. predicted role: biosynthetic; domains LmbU
BAF98639.1 (360 aa, + strand): geranylgeranyl diphosphate synthase. predicted role: biosynthetic, additional
BAF98640.1 (287 aa, + strand): putative methyl transferase. predicted role: biosynthetic, additional; domain order oMT
BAF98641.1 (292 aa, + strand): hypothetical protein
BAF98642.1 (534 aa, - strand): putative glutamyl-tRNA amidotransferase subunit A. predicted role: biosynthetic, additional
BAF98643.1 (234 aa, - strand): hypothetical protein

References: PMID 18071268, doi:10.1271/bbb.70477, doi:10.7164/antibiotics.46.1481, doi:10.7164/antibiotics.45.341, doi:10.1038/ja.2008.83

This cluster makes KS-505a (MIBiG BGC0000651).

Compounds
KS-505a: also called longestin; C61H88O17, 1092.6022 Da; class Meroterpenoid; moieties merotetraterpenoid, keto-enol equilibrium form of 5-hydroxy funanone moiety, nonacyclic ring system; SMILES C[C@@H]1CC2[C@@](CCC3[C@@]2([C@@H](CC([C@]3(C)C(=O)O)OC4[C@@H]([C@H]([C@@H]([C@H](O4)C(=O)O)O)O)OC)C)C)(C5[C@]1(C6CC[C@]7(C([C@@]6(CC5)C)CC[C@@]8(C7CC[C@]9(C8CC1=C(O9)C=CC2=C1C(=O)OC2(CCC(=O)OC)O)CO)C)CO)C)C; bioactivity: inhibitor at 65.0 nanomolar, antiprotozoal at 1.03 µg/mL; structure evidence: Experimental values match with authentic standard [doi:10.1271/bbb.70477]; database ids npatlas:NPA024710, pubchem:3081782